Curated chemical-gene interactions, Comparative Toxicogenomics Database
Organism: Brachionus plicatilis

Effects on cell and tissue processes:
- the compound affects regulation of cellular response to stress (PMID 1676954)

Compound: tributyltin (MeSH C011559)
